GUSB (Homo sapiens): relations recorded in KEGG
Pathway Commons derived these pairs by rule from the database's reactions. Any PMIDs belong to those reactions, and may not test the pair.

GUSB catalyses a step that follows the step catalysed by CHDH; CYP17A1; CYP21A2; FADS2; MIOX; SCD5.
GUSB catalyses a step that precedes the step catalysed by CHDH; CYP17A1; CYP21A2; FADS2; SCD5; SULT2B1.